Relations between molecules in a Homo sapiens pathway from PathBank.
These relations were computed from reaction records, so a cited paper may support only one of the underlying steps.

- Found in complexes with one another: CBL, CRK, CRKL, PIK3R1 [PMID 9489702, 9546424, 11071869, 11114738, 11804588].
- Found in complexes with one another: GAB2, GRB2, SOS1 [PMID 8112292, 9489702, 9716598, 11071869, 11377828, 11777939 and 6 more].
- BAD interacts with BCL2L1 [PMID 7834748, 8929531, 9305851, 9388232, 9389483, 9824152 and 38 more].
- CBL interacts with GAB2; GRB2 [PMID 7537740, 7544353, 7592693, 7642581, 7791764, 8083187 and 68 more]; SOS1 [PMID 10025673, 35831314].
- CDKN1B interacts with SKP2 [PMID 10559916, 11463388, 11565034, 12042314, 12140288, 12813041 and 29 more].
- CRK interacts with GAB2 [PMID 19380743]; GRB2 [PMID 8662907, 8810325, 10962563, 10970810, 11071869, 19380743]; SOS1 [PMID 8810325, 8943292, 11071869, 17474147, 19380743, 25241761 and 3 more].
- CRKL interacts with GAB2 [PMID 9660791, 10871282, 11334882, 11466412]; GRB2 [PMID 9461587, 10477741]; SOS1 [PMID 8943292, 9162067, 23397142, 26496610, 32203420, 33961781].
- GAB2 interacts with JAK2, STAT5A; PIK3R1 [PMID 9660791, 9885561, 9973481, 10068651, 10849428, 10871282 and 13 more].
- GRB2 interacts with JAK2 [PMID 7500025, 8536716, 8950973, 17474147]; PIK3R1 [PMID 7544353, 7642581, 7737969, 7759531, 7791764, 8621719 and 16 more]; STAT5A.
- JAK2 interacts with MYC, SOS1; STAT5A [PMID 7925280, 9047382, 9575217, 10770492, 34197875].
- MDM2 interacts with TP53 [PMID 1614537, 7686617, 7689721, 7926727, 7935455, 8058315 and 512 more].
- MTOR interacts with RPS6KB1 [PMID 10567431, 10971657, 11914378, 12150925, 12150926, 12604610 and 17 more].
- PIK3R1 interacts with SOS1 [PMID 11071869, 17474147, 25241761, 35831314].
- SOS1 interacts with STAT5A.

Genes (18): BAD, BCL2L1, CBL, CDKN1B, CRK, CRKL, GAB2, GRB2, JAK2, MDM2, MTOR, MYC, PIK3R1, RPS6KB1, SKP2, SOS1, STAT5A, TP53

Pathway: Nilotinib Inhibition of BCR-ABL